YwzG regulon
Lactobacillus plantarum WCFS1, RegPrecise 3

Biological process: Transport
Regulator family: PadR
Regulator locus tag: lp_3216
Regulog: YwzG - Lactobacillaceae
Regulator type: Transcription factor
Regulation mode: repressor
Size: 3 genes in 1 operons
Method: comparative genomics reconstruction; positions are relative to the first gene's start codon

Regulated operons:
Operon ywzG-lp_3217-lp_3218
  Site: ATACTATACGACGTATAATAT at -37 (score 7.1)
  ywzG (lp_3216): Predicted transcriptional regulator, PadR family
  lp_3217: Predicted integral membrane protein
  lp_3218: Conserved hypothetical protein
